Organism: Bos taurus
Type: enzyme
EC: 1.14.14.18
General function: Involved in heme oxygenase (decyclizing) activity
Specific function: Heme oxygenase cleaves the heme ring at the alpha methene bridge to form biliverdin. Biliverdin is subsequently converted to bilirubin by biliverdin reductase. Under physiological conditions, the activity of heme oxygenase is highest in the spleen, where senescent erythrocytes are sequestrated and destroyed. Exhibits cytoprotective effects since excess of free heme sensitizes cells to undergo apoptosis.

Associated metabolites
Iron; Biliverdin; Heme

Protein: Heme oxygenase 1 (gene HMOX1, UniProt Q5E9F2, BMDBP00070)